tetrahydroxoborate (cpd22815) in ModelSEED biochemistry

formula H4BO4, charge -1, mass 79.0; SMILES O[B-](O)(O)O; InChIKey KCFLOKKYWBPKFN-UHFFFAOYSA-N

Synonyms: B(OH)4(-); BORATE ION; [B(OH)4](-); tetrahydroxidoborate(1-); tetrahydroxyboranuide

MetaCyc CPD-10778; ChEBI 41132

Formed in:
- 2 Na+ [inside] + tetrahydroxoborate [inside] <=> 2 Na+ [outside] + tetrahydroxoborate [outside] (rxn56174)
Consumed in:
- (2S,4S)-2-methyl-2,3,3,4-tetrahydroxytetrahydrofuran + tetrahydroxoborate => 2 H2O + AI-2 (rxn20810)